A KEGG ortholog group

Reactions catalysed:
  1-Acyl-sn-glycero-3-phosphocholine + H2O <=> sn-Glycero-3-phosphocholine + Fatty acid (R02746)

Pathways:
  Glycerophospholipid metabolism (map00564)
  Lysosome (map04142)
  Efferocytosis (map04148)

Functional classification:
  Enzymes > 3. Hydrolases > 3.1  Acting on ester bonds > 3.1.1  Carboxylic-ester hydrolases > 3.1.1.5  lysophospholipase

The ortholog described above: lysophospholipase III
KEGG ortholog K06129
Symbol: LYPLA3
EC: 3.1.1.5

Genes in model organisms:
  Homo sapiens (human): PLA2G15
  Mus musculus (house mouse): Pla2g15
  Drosophila melanogaster (fruit fly): CG18858, CG31683
  Caenorhabditis elegans (nematode): plag-15
  Rattus norvegicus (rat): Pla2g15
  Danio rerio (zebrafish): pla2g15

Cross-references:
  GO: 0004622

References:
  Taniyama Y et al. Cloning and expression of a novel lysophospholipase which structurally resembles lecithin cholesterol acyltransferase. Biochem Biophys Res Commun 257:50-6 (1999) doi:10.1006/bbrc.1999.0411
